Organism: Deinococcus radiodurans (strain ATCC 13939 / DSM 20539 / JCM 16871 / CCUG 27074 / LMG 4051 / NBRC 15346 / NCIMB 9279 / VKM B-1422 / R1)

Sub-pathway: riboflavin from 2-hydroxy-3-oxobutyl phosphate and 5-amino-6-(D-ribitylamino)uracil
Step 1 of 2: 6,7-dimethyl-8-ribityllumazine synthase, gene ribH (DR_0156), UniProt Q9RXZ8, EC 2.5.1.78
  (2S)-2-hydroxy-3-oxobutyl phosphate + 5-amino-6-(D-ribitylamino)uracil = 6,7-dimethyl-8-(1-D-ribityl)lumazine + phosphate + 2 H2O + H(+) [RHEA:26152]
  Function: Catalyzes the formation of 6,7-dimethyl-8-ribityllumazine by condensation of 5-amino-6-(D-ribitylamino)uracil with 3,4-dihydroxy-2-butanone 4-phosphate. This is the penultimate step in the biosynthesis of riboflavin.
  Evidence for the pathway: by sequence model

Pathway: riboflavin biosynthesis (cofactor biosynthesis) in Deinococcus radiodurans (strain ATCC 13939 / DSM 20539 / JCM 16871 / CCUG 27074 / LMG 4051 / NBRC 15346 / NCIMB 9279 / VKM B-1422 / R1).
